PRKDC (Homo sapiens): relations recorded in HumanCyc
The pairs below are inferred automatically from reactions and complexes. Any citations are for those, not for the pair itself.

PRKDC catalyses a step that follows the step catalysed by OGA [PMID 11788610].